# THPO-MPL complex

Organism: Homo sapiens

## Subunits
Thrombopoietin (THPO, UniProt P40225). Lineage-specific cytokine affecting the proliferation and maturation of megakaryocytes from their committed progenitor cells. It acts at a late stage of megakaryocyte development. It may be the major physiological regulator of circulating platelets.
Thrombopoietin receptor (MPL, UniProt P40238). Receptor for thrombopoietin that acts as a primary regulator of megakaryopoiesis and platelet production. May represent a regulatory molecule specific for TPO-R-dependent immune responses.

## Reactions it takes part in
Thrombopoietin (THPO) + Thrombopoietin receptor (MPL) => THPO-MPL complex
Tyrosine-protein kinase JAK2 => [THPO-MPL complex:Tyrosine-protein kinase JAK2]